LINC02169 (Homo sapiens): relations recorded in Comparative Toxicogenomics Database

LINC02169 is affected by benzo[a]pyrene [PMID 30157460].